TIFA (TRAF-interacting protein with forkhead-associated domain)
Signalling relations curated in SPIKE. Organism: Homo sapiens.

Interacts with: SDCBP2 (Y2H) [PMID 16189514]; STARD13 (IP) [PMID 14697242]; TRAF2 (Y2H) [PMID 11798190, 16189514]; TRAF6 (Y2H) [PMID 10920205]; DVL2 (Y2H) [PMID 16189514]; LNX1 (Y2H) [PMID 16189514]; AP1M1 (Y2H) [PMID 16189514]; NIF3L1 (Y2H) [PMID 16189514]; TIFA (IP) [PMID 10920205]; TIFA (IP) [PMID 10920205]; NUDT18 (Y2H) [PMID 16189514]